EC 3.1.1.73: feruloyl esterase (BRENDA) (part 13 of 13)
Reaction: feruloyl-polysaccharide + H2O = ferulate + Polysaccharide

Li, X.; Guo, J.; Hu, Y.; Yang, Y.; Jiang, J.; Nan, F.; Wu, S.; Xin, Z. Identification of a novel feruloyl esterase by functional screening of a soil metagenomic library (2018), Appl. Biochem. Biotechnol., 187, 424-437 .
Organisms: uncultured microorganism
Protein: cosmid metagenomic library from a soil sample
Substrates and products: methyl ferulate + H2O -> methanol + ferulate; methyl p-coumarate + H2O -> methanol + p-coumarate; methyl sinapate + H2O -> methanol + sinapate
KM: 0.015 mM for methyl ferulate (pH 5.0, 30°C); 0.035 mM for methyl sinapate (pH 5.0, 30°C); 0.067 mM for methyl p-coumarate (pH 5.0, 30°C)
kcat: 6.1 s-1 for methyl p-coumarate (pH 5.0, 30°C); 18.8 s-1 for methyl sinapate (pH 5.0, 30°C); 19.6 s-1 for methyl ferulate (pH 5.0, 30°C)
kcat/KM: 91 mM-1 s-1 for methyl p-coumarate (pH 5.0, 30°C); 537 mM-1 s-1 for methyl sinapate (pH 5.0, 30°C); 1306 mM-1 s-1 for methyl ferulate (pH 5.0, 30°C)
Specific activity: 40 µmol/min/mg (30°C, pH 5.0)
Subunits: x * 29000, SDS-PAGE, x * 237000, calculated from sequence
pH optimum: 5
Temperature optimum: 30 °C
pI: 10 (calculated from sequence)
Cloning: expression in Escherichia coli
Application: degradation (presence of enzyme enhances the quantity of ferulic acid from destarched wheat bran in presence of xylanase)

Varriale, S.; Cerullo, G.; Antonopoulou, I.; Christakopoulos, P.; Rova, U.; Tron, T.; Faure, R.; Juetten, P.; Piechot, A.; Bras, J.L.A.; Fontes, C.M.G.A.; Faraco, V. Evolution of the feruloyl esterase MtFae1a from Myceliophthora thermophila towards improved catalysts for antioxidants synthesis (2018), Appl. Microbiol. Biotechnol., 102, 5185-5196 .
Organisms: Thermothelomyces thermophilus, Thermothelomyces thermophilus DSM 1799
Protein: Fae1a (G2QND5) [Thermothelomyces thermophilus, Thermothelomyces thermophilus DSM 1799]
Substrates and products: 4-nitrocatechol-1-yl ferulate + H2O -> 4-nitrocatechol + ferulate [Thermothelomyces thermophilus, Thermothelomyces thermophilus DSM 1799]; 4-nitrophenyl ferulate + H2O -> 4-nitrophenol + ferulate [Thermothelomyces thermophilus, Thermothelomyces thermophilus DSM 1799]
Variants: F251L/H105Y (mutant displays improved activity and thermostability) [Thermothelomyces thermophilus]; G49A (mutant displays improved activity and thermostability) [Thermothelomyces thermophilus]; G49D (mutant displays improved activity and thermostability) [Thermothelomyces thermophilus]; H105Y (mutant displays improved activity and thermostability) [Thermothelomyces thermophilus]
Thermal stability: 55 °C (wild-type, 1 h, 10.8%, mutant H105Y 34.3%, mutant F251L/H105Y 21.4%, mutant G49D 46.2%, mutant G49A 37.4% residual activity, respectively) [Thermothelomyces thermophilus]
Organic solvents: Acetone (wild-type, 25% acetone, v/v, 1 h, 67% residual activity) [Thermothelomyces thermophilus]
Crystal structure: molecular docking of methyl hydroxycinnamates to wild-type and mutant structures [Thermothelomyces thermophilus]
Cloning: expression in Saccharomyces cerevisiae [Thermothelomyces thermophilus]
Names used: Fae1A [Thermothelomyces thermophilus]; feruloyl esterase B [Thermothelomyces thermophilus]

Long, L.; Zhao, H.; Ding, D.; Xu, M.; Ding, S. Heterologous expression of two Aspergillus niger feruloyl esterases in Trichoderma reesei for the production of ferulic acid from wheat bran (2018), Bioprocess Biosyst. Eng., 41, 593-601 .
Organisms: Aspergillus niger, Aspergillus niger 0913
Protein: A0A2I6U1R0, A0A2I6U1R5 (A0A2I6U1R0: isoform FaeB; A0A2I6U1R5: isoform FaeA) [Aspergillus niger, Aspergillus niger 0913]
Substrates and products: methyl ferulate + H2O -> methanol + ferulate [Aspergillus niger, Aspergillus niger 0913]
Specific activity: 15.1 µmol/min/mg (pH 6.0, 35°C) [Aspergillus niger]; 20.7 µmol/min/mg (pH 5.0, 50°C) [Aspergillus niger]
Subunits: x * 56420, calculated from sequence including His-tag [Aspergillus niger]
pH optimum: 5 [Aspergillus niger]; 6 [Aspergillus niger]
Temperature optimum: 35 °C [Aspergillus niger]; 50 °C [Aspergillus niger]
Cloning: expression in Hypocrea jecorina [Aspergillus niger]
Application: degradation (overexpression in Hypocrea jecorina leads to a high level of feruloyl esterase produced under solid-state fermentation. The recombinant fungal enzyme system can release 52.2% of total ferulic acids from destarched wheat bran) [Aspergillus niger]; degradation (overexpression in Hypocrea jecorina leads to a high level of feruloyl esterase produced under solid-state fermentation. The recombinant fungal enzyme system can release 62.9% of total ferulic acids from destarched wheat bran) [Aspergillus niger]
Names used: FAEA [Aspergillus niger]; FAEB [Aspergillus niger]

Bonzom, C.; Schild, L.; Gustafsson, H.; Olsson, L. Feruloyl esterase immobilization in mesoporous silica particles and characterization in hydrolysis and transesterification (2018), BMC Biochem., 19, 0001 .
Organisms: rumen microorganism
Substrates and products: methyl ferulate + butanol -> methanol + butyl ferulate; methyl ferulate + H2O -> methanol + ferulate
KM: 0.43 mM for methyl ferulate (hydrolysis, free enzyme, pH not specified in the publication, 40°C); 0.43 mM for methyl ferulate (hydrolysis, immobilized enzyme, pH not specified in the publication, 40°C); 30.9 mM for methyl ferulate (transesterification, immobilized enzyme, pH not specified in the publication, 40°C); 36 mM for methyl ferulate (transesterification, free enzyme, pH not specified in the publication, 40°C)
kcat: 0.01 s-1 for methyl ferulate (transesterification, immobilized enzyme, pH not specified in the publication, 40°C); 0.14 s-1 for methyl ferulate (transesterification, free enzyme, pH not specified in the publication, 40°C); 6.47 s-1 for methyl ferulate (hydrolysis, immobilized enzyme, pH not specified in the publication, 40°C); 31.4 s-1 for methyl ferulate (hydrolysis, free enzyme, pH not specified in the publication, 40°C)
kcat/KM: 0.00035 mM-1 s-1 for methyl ferulate (transesterification, immobilized enzyme, pH not specified in the publication, 40°C); 0.0038 mM-1 s-1 for methyl ferulate (transesterification, free enzyme, pH not specified in the publication, 40°C); 15 mM-1 s-1 for methyl ferulate (hydrolysis, immobilized enzyme, pH not specified in the publication, 40°C); 72.9 mM-1 s-1 for methyl ferulate (hydrolysis, free enzyme, pH not specified in the publication, 40°C)
Source tissue: commercial preparation
pH optimum: 7 (immobilized enzyme); 7.5 (free enzyme)
Thermal stability: 60 °C (10 min, 25% residual activity for free enzyme, 60% for immobilized enzyme)
Application: synthesis (enzyme immobilized on mesoporous silica by physical adsorption shows more than 3fold variation in the transesterification/hydrolysis products molar ratio depending on the reaction buffer used and its pH. Hydrolysis is the dominant activity of the enzyme. Km is not affected by the immobilization but kcat is reduced 10fold. The immobilized enzyme retains more than 20% of its activity after ten cycles of transesterification reaction)

Romero-Borbon, E.; Grajales-Hernandez, D.; Armendariz-Ruiz, M.; Ramirez-Velasco, L.; Rodriguez-Gonzalez, J.; Cira-Chavez, L.; Estrada-Alvarado, M.; Mateos-Diaz, J. Type C feruloyl esterase from Aspergillus ochraceus A butanol specific biocatalyst for the synthesis of hydroxycinnamates in a ternary solvent system (2018), Electron. J. Biotechnol., 35, 1-9 .
Organisms: Aspergillus ochraceus
Substrates and products: methyl caffeate + H2O -> methanol + caffeate; methyl ferulate + butanol -> methanol + butyl ferulate; methyl ferulate + H2O -> methanol + ferulate; methyl p-coumarate + H2O -> methanol + p-coumarate; methyl sinapinate + H2O -> methanol + sinapinate
Metals and ions: Ca2+ (1 mM, 209% of initial activity); Mg2+ (1 mM, 177% of initial activity); Mn2+ (1 mM, 143% of initial activity); Zn2+ (1 mM, 112% of initial activity)
Inhibitors (-): 2-mercaptoethanol (1 mM, 83% of initial activity); Cu2+ (1 mM, 55% of initial activity); Hg2+ (1 mM, 10% of initial activity); PMSF (1 mM, no residual activity)
KM: 0.53 mM for methyl caffeate (pH 7.2, 30°C); 0.58 mM for methyl p-coumarate (pH 7.2, 30°C); 0.64 mM for methyl ferulate (pH 7.2, 30°C); 1.11 mM for methyl sinapinate (pH 7.2, 30°C)
kcat: 2306 s-1 for methyl caffeate (pH 7.2, 30°C); 2306 s-1 for methyl sinapinate (pH 7.2, 30°C); 2710 s-1 for methyl p-coumarate (pH 7.2, 30°C); 3344 s-1 for methyl ferulate (pH 7.2, 30°C)
kcat/KM: 2078 mM-1 s-1 for methyl sinapinate (pH 7.2, 30°C); 4352 mM-1 s-1 for methyl caffeate (pH 7.2, 30°C); 4673 mM-1 s-1 for methyl p-coumarate (pH 7.2, 30°C); 5226 mM-1 s-1 for methyl ferulate (pH 7.2, 30°C)
Specific activity: 57.9 µmol/min/mg (substrate methyl ferulate, pH 7.2, 30°C)
Subunits: monomer (1 * 34600, SDS-PAGE)
Molecular weight: 26500 Da (gel filtration)
pH optimum: 6.5
pH range: 10 (40% of maximum activity)
Temperature optimum: 40 °C
Organic solvents: Butanol (maximum initial synthetic rate of 2.8 nmol/min for transesterification reaction to yiled butyl ferulate is reached at 25% (v/v) butanol, using an isooctane:butanol:water relation of 73:25:2)
Names used: FaeC

Antonopoulou, I.; Iancu, L.; Juetten, P.; Piechot, A.; Rova, U.; Christakopoulos, P. Screening of novel feruloyl esterases from Talaromyces wortmannii for the development of efficient and sustainable syntheses of feruloyl derivatives (2019), Enzyme Microb. Technol., 120, 124-135 .
Organisms: Talaromyces wortmannii
Protein: A0A345BEL0
Substrates and products: vinyl ferulate + H2O -> vinyl alcohol + ferulate; vinyl ferulate + L-arabinose -> L-arabinyl ferulate + vinyl alcohol; vinyl ferulate + prenol -> prenyl ferulate + vinyl alcohol
Application: synthesis (use of enzyme for transesterification reactions based on vinyl ferulate. After optimization, competitive transesterification yields are obtained for prenyl ferulate (87.5-92.6%) and L-arabinose ferulate (56.2-61.7%) at reduced reaction times ( below 24 h) resulting in more than 1 g/l/h, and more than 300 kg product/kg feruloyl esterase. The enzyme can be recycled for six consecutive cycles retaining 66.6% of the synthetic activity and 100% of the selectivity)
Names used: FAE125

Maekelae, M.R.; Dilokpimol, A.; Koskela, S.M.; Kuuskeri, J.; de Vries, R.P.; Hilden, K. Characterization of a feruloyl esterase from Aspergillus terreus facilitates the division of fungal enzymes from Carbohydrate Esterase family 1 of the carbohydrate-active enzymes (CAZy) database (2018), Microb. Biotechnol., 11, 869-880 .
Organisms: Aspergillus terreus
Substrates and products: ethyl ferulate + H2O -> ethanol + ferulate; methyl 3,4-dimethoxycinnamate + H2O -> methanol + 3,4-dimethoxycinnamate (best substrate); methyl ferulate + H2O -> methanol + ferulate; methyl sinapate + H2O -> methanol + sinapate
Specific activity: 720 µmol/min/mg (substrate methyl 3,4-dimethoxycinnamate, pH 6.0, 37°C)
Post-translational modification: glycoprotein (sequence contains seven putative N-glycosylation and two putative O-glycosylation sites)
Subunits: x * 43000, SDS-PAGE, x * 26800, calculated from sequence
Temperature optimum: 50 °C
pI: 4.3 (calculated from sequence)
Cloning: expression in Pichia pastoris
Application: degradation (enzyme acts synergistically with commercial xylanase by improving the release of xylooligosaccharides from wheat arabinoxylan)
Names used: FaeD

Zerva, A.; Antonopoulou, I.; Enman, J.; Iancu, L.; Juetten, P.; Rova, U.; Christakopoulos, P. Optimization of transesterification reactions with CLEA-immobilized feruloyl esterases from Thermothelomyces thermophila and Talaromyces wortmannii (2018), Molecules, 23, 2403 .
Organisms: Talaromyces wortmannii, Thermothelomyces thermophilus
Protein: A0A345BEL0 [Talaromyces wortmannii]
Substrates and products: ferulate + L-arabinose -> L-arabinyl ferulate + H2O [Thermothelomyces thermophilus]; ferulate + prenol -> prenyl ferulate + H2O [Thermothelomyces thermophilus]; vinyl ferulate + L-arabinose -> L-arabinyl ferulate + vinyl alcohol [Talaromyces wortmannii]; vinyl ferulate + prenol -> prenyl ferulate + vinyl alcohol [Talaromyces wortmannii]
Application: synthesis (use of feruloyl esterases, immobilized in cross-linked enzyme aggregates for transesterification towards the production of prenyl ferulate and arabinose ferulate) [Thermothelomyces thermophilus]; synthesis (use of feruloyl esterases, immobilized in cross-linked enzyme aggregates for transesterification towards the production of prenyl ferulate and arabinyl ferulate. with isoform Fae125, optimum product yields obtained are 83.7% for prenyl ferulate and 58.1% for arabinyl ferulate. FAE125 aggregates are stable in the optimum conditions of transesterification reactions, maintaining 70% residual activity after five consecutive reactions) [Talaromyces wortmannii]
Names used: FAE125 [Talaromyces wortmannii]; FAE68 [Talaromyces wortmannii]; FAE7262 [Talaromyces wortmannii]; FAEA1 [Thermothelomyces thermophilus]; FAEA2 [Thermothelomyces thermophilus]; FaeB1 [Thermothelomyces thermophilus]; FAEB2 [Thermothelomyces thermophilus]

Dilokpimol, A.; Maekelae, M.R.; Varriale, S.; Zhou, M.; Cerullo, G.; Gidijala, L.; Hinkka, H.; Bras, J.L.A.; Juetten, P.; Piechot, A.; Verhaert, R.; Hilden, K.S.; Faraco, V.; de Vries, R.P. Fungal feruloyl esterases Functional validation of genome mining based enzyme discovery including uncharacterized subfamilies (2018), New Biotechnol., 41, 9-14 .
Organisms: Aspergillus niger, Thermothelomyces thermophilus, Thermothelomyces thermophilus DSM 1799
Protein: faeB (Q8WZI8) [Aspergillus niger]; Fae1a (G2QND5) [Thermothelomyces thermophilus, Thermothelomyces thermophilus DSM 1799]
Substrates and products: methyl caffeate + H2O -> methanol + caffeate (77% of the activity with methyl p-coumarate) [Aspergillus niger, Thermothelomyces thermophilus, Thermothelomyces thermophilus DSM 1799]; methyl ferulate + H2O -> methanol + ferulate (90% of the activity with methyl p-coumarate) [Thermothelomyces thermophilus, Thermothelomyces thermophilus DSM 1799]; methyl ferulate + H2O -> methanol + ferulate (59% of the activity with methyl p-coumarate) [Aspergillus niger]; methyl p-coumarate + H2O -> methanol + p-coumarate [Aspergillus niger, Thermothelomyces thermophilus, Thermothelomyces thermophilus DSM 1799]; methyl sinapate + H2O -> methanol + sinapate (36% of the activity with methyl p-coumarate) [Thermothelomyces thermophilus, Thermothelomyces thermophilus DSM 1799]
Subunits: x * 29500, calculated from sequence [Thermothelomyces thermophilus]; x * 55800, calculated from sequence [Aspergillus niger]
pI: 4.4 (calculated from sequence) [Thermothelomyces thermophilus]
Names used: Fae1A [Thermothelomyces thermophilus]; FAEB [Aspergillus niger]

Antonopoulou, I.; Hunt, C.; Cerullo, G.; Varriale, S.; Gerogianni, A.; Faraco, V.; Rova, U.; Christakopoulos, P. Tailoring the specificity of the type C feruloyl esterase FoFaeC from Fusarium oxysporum towards methyl sinapate by rational redesign based on small molecule docking simulations (2018), PLoS ONE, 13, e0198127 .
Organisms: Fusarium oxysporum
Protein: A0A1D3S5H0
Substrates and products: methyl caffeate + H2O -> methanol + caffeate (85% of the activity with methyl p-coumarate); methyl ferulate + H2O -> methanol + ferulate (54% of the activity with methyl p-coumarate); methyl p-coumarate + H2O -> methanol + p-coumarate; methyl sinapate + H2O -> methanol + sinapate (2.8% of the activity with methyl p-coumarate)
KM: 0.331 mM for methyl ferulate (wild-type, pH 6.0, 37°C); 0.424 mM for methyl sinapate (wild-type, pH 6.0, 37°C); 0.649 mM for methyl caffeate (wild-type, pH 6.0, 37°C); 0.799 mM for methyl p-coumarate (wild-type, pH 6.0, 37°C)
kcat: 17 s-1 for methyl sinapate (wild-type, pH 6.0, 37°C); 232 s-1 for methyl ferulate (wild-type, pH 6.0, 37°C); 438 s-1 for methyl caffeate (wild-type, pH 6.0, 37°C); 546 s-1 for methyl p-coumarate (wild-type, pH 6.0, 37°C)
kcat/KM: 40 mM-1 s-1 for methyl sinapate (wild-type, pH 6.0, 37°C); 675 mM-1 s-1 for methyl caffeate (wild-type, pH 6.0, 37°C); 682 mM-1 s-1 for methyl p-coumarate (wild-type, pH 6.0, 37°C); 744 mM-1 s-1 for methyl ferulate (wild-type, pH 6.0, 37°C)
Variants: introduction of mutations to provide hydrophobic environment for increased hydrolysis of sinapate substrates
Crystal structure: homology modeling of structure and docking of substrates
Cloning: expression in Pichia pastoris
Names used: FaeC